TRM1 (SGD:S000002527)
GO-CAM causal activity model. Organism: Saccharomyces cerevisiae S288C.

Annotated activities:
- TRM1 acts in tRNA methylation [mutant phenotype: PMID 2426253]
- TRM1 has tRNA (guanine(26)-N2/guanine(27)-N2)-dimethyltransferase activity [direct assay: PMID 9801306]
- TRM1 has zinc ion binding [automatically integrated combinatorial: PMID 30358795]
Other statements:
- TRM1 (located in mitochondrion) [direct assay: PMID 7599275]
- TRM1 (located in nuclear envelope) [direct assay: PMID 7599275]
- TRM1 (located in nuclear inner membrane) [mutant phenotype: PMID 19602197]
- tRNA (guanine(26)-N2/guanine(27)-N2)-dimethyltransferase activity